beta-Alanine metabolism in an organism that the file does not name
Subsystem of OptFlux repository model iMF721, a genome-scale metabolic model of an organism that the file does not name. It holds 4 reactions and 3 genes.
The model file names no subsystems; reactions are grouped by the subsystem or pathway that their identifiers have in BiGG, VMH, KEGG or MetaCyc, so a group may be only a fragment of its pathway.

- NAD + CoA + 3-Oxopropanoate <=> NADH + CO2 + Acetyl-CoA in the cytosol. 3-Oxopropanoate:NAD+ oxidoreductase (decarboxylating, (EC 1.2.1.18), encoded by PSHAa1455.
- NADP + CoA + 3-Oxopropanoate <=> NADPH + CO2 + Acetyl-CoA in the cytosol. 3-Oxopropanoate:NADP+ oxidoreductase (decarboxylating, (EC 1.2.1.18), encoded by PSHAa1455.
- L-Aspartate + H+ <=> CO2 + beta-Alanine in the cytosol. L-Aspartate 1-carboxy-lyase (EC 4.1.1.11, 4.1.1.15), encoded by GapFill.
- ATP + beta-Alanine + Pantoate => PPi + AMP + PAN in the cytosol. (R)-Pantoate:beta-alanine ligase (AMP-forming) (EC 6.3.2.1), encoded by PSHAa0601.